A drug

Properties:
- Type: Peptide Enzyme replacement therapy product
- Sequence: SMTNETSDRP LVHFTPNKGW MNDPNGLWYD EKDAKWHLYF QYNPNDTVWG TPLFWGHATS DDLTNWEDQP IAIAPKRNDS GAFSGSMVVD YNNTSGFFND TIDPRQRCVA IWTYNTPESE EQYISYSLDG GYTFTEYQKN PVLAANSTQF RDPKVFWYEP SQKWIMTAAK SQDYKIEIYS SDDLKSWKLE SAFANEGFLG YQYECPGLIE VPTEQDPSKS YWVMFISINP GAPAGGSFNQ YFVGSFNGTH FEAFDNQSRV VDFGKDYYAL QTFFNTDPTY GSALGIAWAS NWEYSAFVPT NPWRSSMSLV RKFSLNTEYQ ANPETELINL KAEPILNISN AGPWSRFATN TTLTKANSYN VDLSNSTGTL EFELVYAVNT TQTISKSVFA DLSLWFKGLE DPEEYLRMGF EVSASSFFLD RGNSKVKFVK ENPYFTNRMS VNNQPFKSEN DLSYYKVYGL LDQNILELYF NDGDVVSTNT YFMTTGNALG SVNMTTGVDN LFYIDKFQVR EVK

Efficacy:
- Enzyme replacement (sucrase-isomaltase)

Diseases:
- Congenital sucrase-isomaltase deficiency

Targets:
- SI* [HSA_VAR:6476v1]

Pathways of the targets:
- Galactose metabolism (hsa00052)
- Starch and sucrose metabolism (hsa00500)
- Carbohydrate digestion and absorption (hsa04973)

Name of this drug: Sacrosidase (USAN)
KEGG drug D05782
Also called: Sucraid (TN)

Classification:
- Anatomical Therapeutic Chemical (ATC) classification > A ALIMENTARY TRACT AND METABOLISM > A16 OTHER ALIMENTARY TRACT AND METABOLISM PRODUCTS > A16A OTHER ALIMENTARY TRACT AND METABOLISM PRODUCTS > A16AB Enzymes > A16AB06 Sacrosidase
- USP drug classification > Genetic, Enzyme, or Protein Disorder: Replacement, Modifiers, Treatment > Sacrosidase
- Target-based classification of drugs > Enzymes > Hydrolases (EC3) > Glycosidases > SI* [HSA_VAR:6476v1]
- Pharmacogenomic biomarkers [br08341.html] > Germline mutations in genetic disorder treatments

Comment:
- ATC code: A16AB06
- Product: D05782<US>

Cross-references:
- CAS: 85897-35-4
- PubChem: 47207443
